# T-box(Phe) regulon

Organism: Clostridium kluyveri DSM 555
Source: RegPrecise 3
Regulator type: RNA regulatory element
Size: 2 genes in 1 operons
Method: comparative genomics reconstruction; positions are relative to the first gene's start codon

Regulated operons:
- pheS-pheT. Element: TTAGAATACTGTGAA... at -314 (score 104.5). Genes: pheS (CKL_3192): Phenylalanyl-tRNA synthetase alpha chain (EC 6.1.1.20); pheT (CKL_3191): Phenylalanyl-tRNA synthetase beta chain (EC 6.1.1.20).

Biological process: Amino acid metabolism
Effector: Phe-tRNA
Regulator family: RF00230
Regulog: T-box(Phe) - Clostridiaceae
